Pathway figure: DAVID pathway analysis
Paper: Identification of Active Compounds of Mahuang Fuzi Xixin Decoction and Their Mechanisms of Action by LC-MS/MS and Network Pharmacology. Xiao Liang, et al. Evid Based Complement Alternat Med. 2020;2020:3812180. PMC7267872, F5

Caption: DAVID pathway analysis. (a) PI3K/Akt signaling pathway. (b) cAMP signaling pathway. The stars indicate the targets where the molecules interact.
